ornithine metabolism (PW000791)

Organism: Escherichia coli K-12 MG1655
Source: ECMDB

Proteins:
4-aminobutyrate aminotransferase (gabT, b2662, P22256); 4-aminobutyrate aminotransferase_ (puuE, b1302, P50457); Acetylglutamate kinase (argB, b3959, P0A6C8); Acetylornithine deacetylase (argE, b3957, P23908); Acetylornithine/succinyldiaminopimelate aminotransferase (argD, b3359, P18335); Aldehyde dehydrogenase-like protein yneI (yneI, b1525, P76149); Gamma-aminobutyraldehyde dehydrogenase (ydcW, b1444, P77674); Gamma-glutamyl-gamma-aminobutyraldehyde dehydrogenase (puuC, b1300, P23883); Gamma-glutamyl-gamma-aminobutyrate hydrolase (puuD, b1298, P76038); Gamma-glutamylputrescine oxidoreductase (puuB, b1301, P37906); Gamma-glutamylputrescine synthetase (puuA, b1297, P78061); N-acetyl-gamma-glutamyl-phosphate reductase (argC, b3958, P11446); Ornithine decarboxylase, inducible (speF, b0693, P24169); Putrescine aminotransferase (patA, b3073, P42588); Succinate-semialdehyde dehydrogenase [NADP+] (gabD, b2661, P25526)

Metabolites:
4-(Glutamylamino) butanoate; 4-(γ-glutamylamino)butanal; 4-Aminobutyraldehyde; ADP; Acetic acid; Acetyl-CoA; Adenosine triphosphate; Ammonium; Carbon dioxide; Coenzyme A; Hydrogen ion; Hydrogen peroxide; L-Glutamate; N-Acetyl-L-glutamate 5-semialdehyde; N-Acetyl-L-glutamyl 5-phosphate; N-Acetylglutamic acid; N-Acetylornithine; NAD; NADH; NADP; NADPH; Ornithine; Oxoglutaric acid; Oxygen; Phosphate; Putrescine; Succinic acid; Succinic acid semialdehyde; Water; gamma-Aminobutyric acid; gamma-Glutamyl-L-putrescine

Reactions of these enzymes among the pathway's metabolites:
1. N-Acetylglutamic acid + Adenosine triphosphate => Adenosine diphosphate + N-Acetyl-L-glutamyl 5-phosphate + ADP; enzyme: Acetylglutamate kinase (argB)
2. N-Acetyl-L-glutamyl 5-phosphate + NADPH + Hydrogen Ion => N-Acetyl-L-glutamate 5-semialdehyde + Phosphate + NADP; enzyme: N-acetyl-gamma-glutamyl-phosphate reductase (argC)
3. N-Acetylornithine + Water => Ornithine + Acetic acid; enzyme: Acetylornithine deacetylase (argE)
4. Ornithine + Hydrogen ion => Putrescine + Carbon dioxide; enzyme: Ornithine decarboxylase, inducible (speF)
5. Succinic acid semialdehyde + NAD + Water => 2 Hydrogen Ion + NADH + Succinic acid; enzyme: Aldehyde dehydrogenase-like protein yneI (yneI), Succinate-semialdehyde dehydrogenase [NADP+] (gabD)
6. 4-(γ-glutamylamino)butanal + Water + NADP => 4-(Glutamylamino) butanoate + 2 Hydrogen Ion + NADPH; enzyme: Gamma-glutamyl-gamma-aminobutyraldehyde dehydrogenase (puuC)
7. Succinic acid semialdehyde + Water + NADP => NADPH + 2 Hydrogen Ion + Succinic acid; enzyme: Succinate-semialdehyde dehydrogenase [NADP+] (gabD)